*Inositol Phosphate metabolism in Trypanosoma cruzi Dm28c
Subsystem of iIS312_Trypomastigote, a genome-scale metabolic model of Trypanosoma cruzi Dm28c. It holds 9 reactions and 18 genes.

reaction | equation | compartment | EC | gene rule | PMID
1-phosphatidylinositol 3-kinase | ATP C10H12N5O13P3 + 0.01 Phosphatidyl 1D myo inositol L major → ADP C10H12N5O10P2 + H+ + 0.01 1 Phosphatidyl 1D myo inositol 3 phosphate | cytosol | - | TCDM_00926 or TCDM_02432 or TCDM_02474 or TCDM_06681 or TCDM_07251 or TCDM_08153 or TCDM_08154 | -
Myo-inositol 1-phosphatase | H2O + 1D-myo-Inositol 1-phosphate → Myo-Inositol + Phosphate | cytosol | 3.1.3.25 | TCDM_03084 or TCDM_05171 | -
Phosphatidylinositol 4-kinase | ATP C10H12N5O13P3 + 0.01 Phosphatidyl 1D myo inositol L major → ADP C10H12N5O10P2 + H+ + 0.01 1 Phosphatidyl 1D myo inositol 4 phosphate | cytosol | - | TCDM_02509 or TCDM_04322 or TCDM_04323 | -
Phosphatidylinositol 4-phosphate 5-kinase | ATP C10H12N5O13P3 + 0.01 1 Phosphatidyl 1D myo inositol 4 phosphate → ADP C10H12N5O10P2 + H+ + 0.01 Phosphatidylinositol 4 5 bisphosphate | cytosol | - | TCDM_02803 or TCDM_03667 | -
1-phosphatidylinositol-4,5-bisphosphate phosphodiesterase | H2O + 0.01 Phosphatidylinositol 4 5 bisphosphate → 0.01 1 2 Diacylglycerol L major + H+ + 1D myo Inositol 1 4 5 trisphosphate | cytosol | - | TCDM_00733 or TCDM_00734 | -
Inositol-1,4,5-trisphosphate 5-phosphatase | H2O + 1D myo Inositol 1 4 5 trisphosphate → D myo Inositol 1 4 bisphosphate + Phosphate | cytosol | - | TCDM_00697 | -
D-myo-Inositol-1,4-bisphosphate 1-phosphohydrolase | D myo Inositol 1 4 bisphosphate + H2O + 2 H+ → 1D-myo-Inositol 4-phosphate + Phosphate | cytosol | - | TCDM_08573 | -
Myo-inositol 4-phosphatase | H2O + 1D-myo-Inositol 4-phosphate → 2 H+ + Myo-Inositol + Phosphate | cytosol | - | TCDM_03084 or TCDM_05171 | -
Myo-inositol 3-phosphatase | H2O + 1D-myo-Inositol 3-phosphate → 2 H+ + Myo-Inositol + Phosphate | cytosol | - | TCDM_03084 or TCDM_05171 | -

Genes: TCDM_08573, TCDM_02803, TCDM_03667, TCDM_00926, TCDM_02432, TCDM_02474, TCDM_06681, TCDM_07251, TCDM_08153, TCDM_08154, TCDM_03084, TCDM_05171, TCDM_02509, TCDM_04322, TCDM_04323, TCDM_00733, TCDM_00734, TCDM_00697